SFTPC
Type: protein
Organism: Homo sapiens
Identifier: P11686
Protein name: Surfactant protein C

Curated causal relations that act on it:
- PLAGL2 (Zinc finger protein PLAGL2) increases the expression of SFTPC by transcriptional regulation (indirect).
  Evidence (PMID 17618602; Homo sapiens, lung cell line): nuclear PLAGL2 occupied and transactivated the endogenous SP-C promoter in lung cells.